2-demethyl-4-amino-demethoxy-Q6H2 (cpd33460) in ModelSEED biochemistry

formula C37H57NO2, charge 0, mass 547.863; SMILES COc1cc(O)cc(C/C=C(\C)CC/C=C(\C)CC/C=C(\C)CC/C=C(\C)CC/C=C(\C)CCC=C(C)C)c1N; InChIKey JTLNJQPPHCEOEJ-FRICUITQSA-N

Synonyms: 2-all trans-hexaprenyl-6-methoxyaminophenol; 2-demethyl-4-amino-demethoxy-ubiquinol-6 reduced; 2-hexaprenyl-6-methoxyaminophenol

MetaCyc CPD-15194

Formed in:
- NADPH + O2 + H+ + 2-hexaprenyl-6-methoxyaminobenzene => H2O + NADP + 2-demethyl-4-amino-demethoxy-Q6H2 (rxn42605)
Consumed in:
- O2 + 5 H+ + 4 Reduced-ferredoxins + 2-demethyl-4-amino-demethoxy-Q6H2 <=> H2O + NH3 + 2-methoxy-6-all trans-hexaprenyl-2-methoxy-1,4-benzoquinol + 4 Oxidized-ferredoxins (rxn40997, EC 1.14.15.-)
- S-Adenosyl-L-methionine + 2-demethyl-4-amino-demethoxy-Q6H2 <=> S-Adenosyl-homocysteine + H+ + 2-hexaprenyl-3-methyl-6-methoxyaminophenol (rxn45946)